# MUC4
Organism: Homo sapiens
Protein name: Mucin-4

Receptors in cell-cell communication lists:
- ERBB2 (Receptor tyrosine-protein kinase erbB-2): listed by NicheNet v2